A drug

Properties
  Formula: C25H34O6
  Exact mass: 430.2355
  Mol weight: 430.53

Efficacy
  Antiasthmatic, Anti-inflammatory, Glucocorticoid receptor agonist

Diseases
  Asthma
  Crohn's disease
  Perennial allergic rhinitis
  Distal ulcerative colitis

Targets
  NR3C1 (GR)

Pathways of the targets
  Neuroactive ligand-receptor interaction (hsa04080)

Metabolism
  Enzyme: CYP3A4

Class
  Anti-inflammatory
  DG01955  Corticosteroid
  DG02068  Glucocorticoid
  Metabolizing enzyme substrate
  DG01633  CYP3A/CYP3A4 substrate
  DG02913  CYP3A4 substrate

Name of this drug: Budesonide (JP19/USP/INN)
KEGG drug D00246
Also called: Entocort EC (TN); Pulmicort (TN); Rhinocort (TN); Uceris (TN)

Products
  BUDESONIDE (A-S Medication Solutions), BUDESONIDE (A-S Medication Solutions), BUDESONIDE (A-S Medication Solutions), BUDESONIDE (A-S Medication Solutions), BUDESONIDE (Actavis Pharma), BUDESONIDE (American Health Packaging), BUDESONIDE (Amneal Pharmaceuticals LLC), BUDESONIDE (Amneal Pharmaceuticals of New York LLC), BUDESONIDE (Aurobindo Pharma Limited), BUDESONIDE (Bryant Ranch Prepack), BUDESONIDE (Bryant Ranch Prepack), BUDESONIDE (Bryant Ranch Prepack), BUDESONIDE (Cardinal Health 107), BUDESONIDE (Chartwell RX), BUDESONIDE (Cipla USA), BUDESONIDE (ENTERIC COATED) (Golden State Medical Supply), BUDESONIDE (ENTERIC COATED) (Mayne Pharma), BUDESONIDE (Exelan Pharmaceuticals), BUDESONIDE (Major Pharmaceuticals), BUDESONIDE (Mylan Pharmaceuticals), BUDESONIDE (Nephron Pharmaceuticals Corporation), BUDESONIDE (Northstar Rx LLC.), BUDESONIDE (Oceanside Pharmaceuticals), BUDESONIDE (Padagis Israel Pharmaceuticals), BUDESONIDE (Preferred Pharmaceuticals), BUDESONIDE (Preferred Pharmaceuticals), BUDESONIDE (Rising Pharma Holdings), BUDESONIDE (Sandoz), BUDESONIDE (Sun Pharmaceutical Industries), BUDESONIDE (Teva Pharmaceuticals USA), BUDESONIDE (Teva Pharmaceuticals USA), BUDESONIDE (Teva Pharmaceuticals USA), BUDESONIDE (Zydus Lifesciences Limited), BUDESONIDE (Zydus Pharmaceuticals USA), BUDESONIDE INHALATION (A-S Medication Solutions), BUDESONIDE INHALATION (American Health Packaging), BUDESONIDE INHALATION (Amneal Pharmaceuticals of New York LLC), BUDESONIDE INHALATION (Lupin Pharmaceuticals), BUDESONIDE INHALATION (Preferred Pharmaceuticals), BUDESONIDE INHALATION (Preferred Pharmaceuticals)

Classification
  Anatomical Therapeutic Chemical (ATC) classification > A ALIMENTARY TRACT AND METABOLISM > A07 ANTIDIARRHEALS, INTESTINAL ANTIINFLAMMATORY/ANTIINFECTIVE AGENTS > A07E INTESTINAL ANTIINFLAMMATORY AGENTS > A07EA Corticosteroids acting locally > A07EA06 Budesonide
  Anatomical Therapeutic Chemical (ATC) classification > D DERMATOLOGICALS > D07 CORTICOSTEROIDS, DERMATOLOGICAL PREPARATIONS > D07A CORTICOSTEROIDS, PLAIN > D07AC Corticosteroids, potent (group III) > D07AC09 Budesonide
  Anatomical Therapeutic Chemical (ATC) classification > R RESPIRATORY SYSTEM > R01 NASAL PREPARATIONS > R01A DECONGESTANTS AND OTHER NASAL PREPARATIONS FOR TOPICAL USE > R01AD Corticosteroids > R01AD05 Budesonide
  Anatomical Therapeutic Chemical (ATC) classification > R RESPIRATORY SYSTEM > R03 DRUGS FOR OBSTRUCTIVE AIRWAY DISEASES > R03B OTHER DRUGS FOR OBSTRUCTIVE AIRWAY DISEASES, INHALANTS > R03BA Glucocorticoids > R03BA02 Budesonide
  USP drug classification > Hormonal Agents, Stimulant/Replacement/Modifying (Adrenal) > Budesonide
  USP drug classification > Inflammatory Bowel Disease Agents > Glucocorticoids > Budesonide
  USP drug classification > Respiratory Tract/Pulmonary Agents > Anti-inflammatories, Inhaled Corticosteroids > Budesonide
  Therapeutic category of drugs in Japan > 2  Agents affecting individual organs > 22  Respiratory organ agents > 229  Miscellaneous > 2290  Miscellaneous
  Therapeutic category of drugs in Japan > 2  Agents affecting individual organs > 23  Digestive organ agents > 239  Miscellaneous > 2399  Others
  Drug groups > Anti-inflammatory > DG01955  Corticosteroid > DG02068  Glucocorticoid
  Drug groups > Metabolizing enzyme substrate > DG01633  CYP3A/CYP3A4 substrate > DG02913  CYP3A4 substrate
  Target-based classification of drugs > Nuclear receptors > Estrogen like receptors > 3-Ketosteroid receptor > NR3C1 (GR)
  Drugs listed in the Japanese Pharmacopoeia > Chemicals
  New drug approvals in Europe [br08329.html] > European public assessment reports (EPAR) authorised medicine
  Drug metabolizing enzymes and transporters [br08309.html] > Drug metabolizing enzymes
  Rx-to-OTC switch list in the USA [br08315.html]

Comment
  Therapeutic category: 2290 2399
  ATC code: A07EA06 D07AC09 R01AD05 R03BA02
  Product: D00246<JP/US>
  Product (mixture): D09595<JP/US> D11584<JP/US> D12757<US>

Cross-references
  CAS: 51333-22-3
  PubChem: 7847312
  ChEBI: 3207
  PDB-CCD: 8W5[PDBj]
  LigandBox: D00246
  J-GLOBAL: J11.656D
